TES (testis derived transcript (3 LIM domains))
Signalling relations curated in SPIKE. Organism: Homo sapiens.

- Interacts with: SPTAN1 (IP) [PMID 15656790]; ENAH (IP) [PMID 16189514]; ACTL7A (IP) [PMID 16189514]; VASP (IP) [PMID 16189514]; ACTN1 (IP) [PMID 16713569]